A biochemical reaction

Equation
ATP + Maltose <=> ADP + alpha-Maltose 1-phosphate

Compounds
  ATP (C00002, C10H16N5O13P3)
  ADP (C00008, C10H15N5O10P2)
  Maltose (C00208, C12H22O11)
  alpha-Maltose 1-phosphate (C20237, C12H23O14P)

Substrate-product pairs
  ATP / ADP (RC00002)
  Maltose / alpha-Maltose 1-phosphate (RC00078)

Pathways
  Starch and sucrose metabolism (map00500)
  Metabolic pathways (map01100)

Name of this reaction: ATP:alpha-maltose 1-phosphotransferase
KEGG reaction R09945

Enzymes
  maltokinase (EC 2.7.1.175)

Orthologs
  maltokinase (pep2, K16146)

Cross-references
  RHEA: 31918
